D-galactose degradation I (Leloir pathway)

Organism: Arabidopsis thaliana
Source: AraCyc PMN 17

Identifier: PWY-6317
Pathway class: Galactose Degradation
Linked pathways: β-D-glucose 6-phosphate -> glycolysis I (from glucose 6-phosphate)
References: PMID 8647345

Summary:
Supporting evidence for this pathway in Arabidopsis thaliana col: This pathway is on the list of Accept-If-Predicted Pathways (AIPP) generated for the COMET project, which includes pathways that are present widely throughout the plant kingdom. The AIPP list contains pathways that are automatically accepted if they are predicted for any plant species database. However, AIPP pathways are not automatically imported into databases if they are not predicted by the Pathologic program. Summary from MetaCyc: The enzymes of the Leloir pathway (here named D-galactose degradation I (Leloir pathway)) catalyze the conversion of D-galactose to the more metabolically versatile D-glucopyranose 6-phosphate. This pathway is required since galactose itself cannot be used for glycolysis directly. In most organisms five enzymes are required to catalyze this conversion: a EC 5.1.3.3, a EC 2.7.1.6, a EC 2.7.7.12, a EC 5.1.3.2, and a EC 5.4.2.2. EC 5.1.3.3 participates by producing the galactokinase substrate α-D-galactopyranose from its β-anomer [PMID 8647345]. The only product of this pathway is β-D-glucose 6-phosphate. The other product, UDP-α-D-glucose, is consumed by galactose-1-phosphate uridylyltransferase, forming a cycle. The cycle requires an initial amount of UDP-α-D-glucose, which is produced by EC 2.7.7.9.

Reaction steps:
1. UDP-α-D-galactose <=> UDP-α-D-glucose (EC 5.1.3.2; UDPGLUCEPIM-RXN)
   enzyme: UDP-glucose 4-epimerase, encoded by UGE1 (AT1G12780.1); inhibited by NADH, UDP-α-D-glucuronate (competitive), UDP-L-arabinose (competitive), UDP (competitive), GTP
   enzyme: UDP-glucose 4-epimerase, encoded by UGE3 (AT1G63180.1), AT3G28530
   enzyme: galactokinase, encoded by AGK1 (AT3G06580); evidence: PMID 9225860, 19509290. Note: Galactokinase is the first committed enzyme of the Leloir pathway of D-galactose metabolism (galactose degradation I (Leloir pathway)). It allows the conversion of galactose into galactose-1-phosphate. Galactose-1-phosphate is known to be interfere with the metabolism of D-hexoses and is a possible cause of galactose toxicity in plants; it has therefore been proposed that galactokinase plays an important role in the regulation of hexose metabolism. The Arabidopsis thaliana AGK1 gene was shown to complement a Saccharomyces cerevisiae Δgal1 galactokinase mutant [PMID 9225860] and its direct activit has been demonstrated in vitro [PMID 19509290].
   follows step 4
2. β-D-galactopyranose => α-D-galactopyranose (EC 5.1.3.3; ALDOSE1EPIM-RXN)
   no enzyme is linked to this step in the database
3. α-D-galactopyranose + ATP <=> H+ + α-D-galactose 1-phosphate + ADP (EC 2.7.1.6; GALACTOKIN-RXN)
   enzyme: galactokinase, encoded by AGK1 (AT3G06580); evidence: PMID 9225860, 19509290. Note: Galactokinase is the first committed enzyme of the Leloir pathway of D-galactose metabolism (galactose degradation I (Leloir pathway)). It allows the conversion of galactose into galactose-1-phosphate. Galactose-1-phosphate is known to be interfere with the metabolism of D-hexoses and is a possible cause of galactose toxicity in plants; it has therefore been proposed that galactokinase plays an important role in the regulation of hexose metabolism. The Arabidopsis thaliana AGK1 gene was shown to complement a Saccharomyces cerevisiae Δgal1 galactokinase mutant [PMID 9225860] and its direct activit has been demonstrated in vitro [PMID 19509290].
4. UDP-α-D-glucose + α-D-galactose 1-phosphate <=> UDP-α-D-galactose + α-D-glucopyranose 1-phosphate (EC 2.7.7.12; GALACTURIDYLYLTRANS-RXN)
   no enzyme is linked to this step in the database
   follows step 1
5. α-D-glucopyranose 1-phosphate <=> D-glucopyranose 6-phosphate (EC 5.4.2.2; PHOSPHOGLUCMUT-RXN)
   enzyme: phosphoglucomutase, encoded by PGM (AT5G51820)
   enzyme: phosphoglucomutase (alpha-D-glucose-1,6-bisphosphate-dependent), encoded by AT5G17530, AT1G23190, AT1G70820, AT1G70730

Genes (12): UGE1, UGE3, AT3G28530, GALK, PGM, AT5G17530, PGM3, AT1G70820, PGM2, RHD1, UGE5, UGE2
